Inflammation-Induced Tryptophan Breakdown is Related With Anemia, Fatigue, and Depression in Cancer
Inflammation-Induced Tryptophan Breakdown is Related With Anemia, Fatigue, and Depression in Cancer. Lukas Lanser, et al. Front Immunol. 2020;11:249. PMC7047328, F1

Tryptophan pathway to serotonin and melatonin: This figure illustrates tryptophan breakdown to serotonin via the intermediate product 5-hydroxytryptophan (5-HTP) and the further conversion to melatonin via the intermediate product 5-acetyl-5-hydroxytryptamine.
